Possible Homo sapiens genes, matched automatically to the figure's text: PERP, PCNA, AR, TOPBP1, E2F1

Caption: U2OS cells were treated with 50 μM of DMSO or TChal for 24 h. The RNA was isolated, and then RNA-Seq analysis was performed. The Ingenuity Pathway Analysis (IPA) software was applied to analyze the differential gene expression data. The p53 signaling pathway was activated by TChal, and the downstream effects of p53 activation induced by TChal was determined using the tools available on the IPA.
Paper: Trans-chalcone increases p53 activity via DNAJB1/HSP40 induction and CRM1 inhibition. Gabriel Silva, et al. PLoS One. 2018;13(8):e0202263. PMC6097677, F1
Pathway figure: Trans-chalcone increases p53 activity via DNAJB1/HSP40 induction and CRM1 inhibition
